Crygc (MGI:MGI:88523)
GO-CAM causal activity model. Organism: Mus musculus.

Annotated activities:
- Crygc acts causally upstream of or within camera-type eye development [mutant phenotype: PMID 11773036]
- Crygc acts causally upstream of or within eye development [mutant phenotype: PMID 15037589]
- Crygc has structural constituent of eye lens [author statement supported by traceable reference: PMID 11773036]